A lipid-related gene of Rattus norvegicus (LIPID MAPS Proteome Database).

Summary: plays a role in the regulation of mitochondrial steroidogenesis and acyl-CoA metabolism [RGD, Feb 2006]
Function: Binds medium- and long-chain acyl-CoA esters with very high affinity and may function as an intracellular carrier of acyl-CoA esters. It is also able to displace diazepam from the benzodiazepine (BZD) recognition site located on the GABA type A receptor. It is therefore possible that this protein also acts as a neuropeptide to modulate the action of the GABA receptor.
Similarity: Belongs to the ACBP family
Similarity: Contains 1 ACB (acyl-CoA-binding) domain
Subcellular Location: Endoplasmic reticulum . Golgi apparatus . Note=Golgi localization is dependent on ligand binding
Subunit: Monomer.
KEGG pathways: PPAR signaling pathway
GO function: benzodiazepine receptor binding (IDA); fatty-acyl-CoA binding (IPI); lipid binding (IEA)
GO process: acyl-CoA metabolic process (TAS); brain development (IEP); cellular response to nutrient (IEP); glial cell proliferation (IDA); negative regulation of fatty acid beta-oxidation (IDA); pancreatic juice secretion (IEP); positive regulation of lipid biosynthetic process (IDA); positive regulation of release of sequestered calcium ion into cytosol (IMP); regulation of synaptic transmission, GABAergic (IDA); steroid biosynthetic process (TAS)
GO component: contractile fiber (IDA); cytoplasm (IDA); endoplasmic reticulum (IEA); extracellular space (IDA); Golgi apparatus (IEA); nucleus (IDA); plasma membrane (IDA); synaptic vesicle (IDA)
Domains: Acyl-CoA-binding protein, ACBP; Acyl-CoA-binding protein, ACBP, conserved site; FERM/acyl-CoA-binding protein, 3-helical bundle

Together, these records describe Dbi, diazepam binding inhibitor (GABA receptor modulator, acyl-CoA binding protein) (Rattus norvegicus).